Relations of Homo sapiens SIN3B in Comparative Toxicogenomics Database, through Pathway Commons
Pathway Commons computed the links between genes from records about chemicals. Many just mean that two genes share a chemical or a treatment in the cited papers.

SIN3B has its state changed by RB1 [PMID 21367843].
SIN3B is affected by (+)-catechin [PMID 24763279]; 17beta-estradiol [PMID 23019147]; CGP 52608 [PMID 28238834]; FR900359 [PMID 37730182]; Lactic Acid [PMID 30851411]; N(alpha)-methyl-L-tryptophan [PMID 31054353]; Selenium [PMID 19244175]; all-trans-retinoic acid [PMID 23724009]; aristolochic acid A [PMID 33212167]; benzo[a]pyrene [PMID 26238291]; benzo[a]pyrene diol epoxide I [PMID 26238291]; cobalt dichloride [PMID 19376846]; copper(II) oxide [PMID 22077320]; coumarin [PMID 35688186]; cylindrospermopsin [PMID 24921660]; dicrotophos [PMID 28302478]; fulvestrant [PMID 21367843]; hydroquinone O-beta-D-glucopyranoside [PMID 17103032]; kojic acid [PMID 16595896]; methylarsonous acid [PMID 24625837]; ozone [PMID 35430440]; sunitinib [PMID 31533062]; temozolomide [PMID 31758290]; valproic acid [PMID 17963808, 25979313, 29154799].
SIN3B is in a complex with CCNA2; PLK1; RNR2; RORA.